uncialamycin biosynthetic gene cluster from Streptomyces uncialis (MIBiG BGC0001815)

Organism: Streptomyces uncialis (NCBI taxon 1048205)
Biosynthetic class: PKS
Locus: KT762610.1
Annotation: completeness unknown, quality questionable, entry retired (Duplicate of BGC0001377).

Compounds
uncialamycin: C26H17NO6, 439.1056 Da; SMILES CC([C@]12[C@@H]3C#C/C=C\C#C[C@H]([C@@]1(O2)C4=CC(=C5C(=C4N3)C(=O)C6=CC=CC=C6C5=O)O)O)O; bioactivity: antibacterial

Genes, in cluster order
AMK92551.1 (178 aa, - strand): alpha-L-arabinofuranosidase
AMK92552.1 (915 aa, - strand): hypothetical protein
AMK92553.1 (354 aa, + strand): 5-methyltetrahydropteroyltriglutamate-- homocysteine methyltransferase
ucmF (AMK92554.1; 217 aa, - strand): hypothetical protein
ucmD (AMK92555.1; 439 aa, - strand): PBS lyase HEAT-like repeat protein
ucmC (AMK92556.1; 422 aa, - strand): ketone reductase. domain order PKS_KR
ucmR3 (AMK92557.1; 436 aa, - strand): hypothetical protein
ucmT2 (AMK92558.1; 544 aa, - strand): MFS transporter. predicted role: transport
ucmE10 (AMK92559.1; 144 aa, - strand): type II thioesterase
ucmE (AMK92560.1; 1950 aa, - strand): enediyne polyketide synthase. predicted role: biosynthetic; domain order PKS_KS(Enediyne-KS) - PKS_AT - PKS_KR - PKS_DH
ucmE5 (AMK92561.1; 333 aa, - strand): hypothetical protein
ucmE4 (AMK92562.1; 649 aa, - strand): hypothetical protein
ucmE3 (AMK92563.1; 327 aa, - strand): hypothetical protein
ucmS3 (AMK92564.1; 124 aa, + strand): glyoxalase/bleomycin resistance protein/dioxygenase
ucmR4 (AMK92565.1; 178 aa, + strand): Arac family transcriptional regulator. predicted role: regulatory
ucmS2 (AMK92566.1; 135 aa, + strand): glyoxalase/bleomycin resistance protein/dioxygenase
ucmT1 (AMK92567.1; 554 aa, + strand): tetracenomycin c resistance and export protein. predicted role: transport
ucmS1 (AMK92568.1; 126 aa, + strand): glyoxalase/bleomycin resistance protein/dioxygenase
ucmR2 (AMK92569.1; 442 aa, - strand): hypothetical protein
ucmP (AMK92570.1; 380 aa, - strand): FAD-dependent oxidoreductase. predicted role: other
ucmO (AMK92571.1; 173 aa, - strand): putative hydroxylase. predicted role: biosynthetic, additional; domains PF07366
ucmN (AMK92572.1; 158 aa, - strand): putative hydroxylase. predicted role: biosynthetic, additional; domains PF07366
ucmM (AMK92573.1; 340 aa, + strand): rieske (2Fe-2S) iron-sulfur domain protein
ucmK2 (AMK92574.1; 479 aa, - strand): hydrolase. predicted role: biosynthetic, additional; domains PF00561
ucmK1 (AMK92575.1; 502 aa, - strand): hydrolase. predicted role: biosynthetic, additional; domains PF00561
ucmJ (AMK92576.1; 356 aa, - strand): SAM-dependent methyltransferase. predicted role: biosynthetic, additional
ucmR1 (AMK92577.1; 235 aa, + strand): hypothetical protein. predicted role: regulatory
ucmI (AMK92578.1; 263 aa, + strand): oxidoreductase. predicted role: biosynthetic, additional; domain order PKS_KR
ucmG (AMK92579.1; 736 aa, - strand): hypothetical protein. predicted role: biosynthetic, additional; domain order Polyketide_cyc2
ucmB (AMK92580.1; 296 aa, + strand): enediyne self-sacrifice resistance protein
ucmR7 (AMK92581.1; 281 aa, + strand): Arac family transcriptional regulator. predicted role: regulatory
AMK92582.1 (172 aa, + strand): pyridoxamine 5'-phosphate oxidase

References: PMID 27999165

See also: BGC0001377